Possible Caenorhabditis elegans genes, matched automatically to the figure's text: daf-22, daf-6, daf-7, daf-5, daf-3, daf-2, daf-16, daf-12

Caption: Pheromone accumulated under the conditions of overcrowding or starvation induces the inhibition of gamravali production via the TGF-β pathway. Genes, mutants of which produced dauer larvae on lophenol, are shown in blue. Activated by the absence of gamravali, DAF-12 initiates the process of dauer larva production. One of its activities is to recruit DAF-16 into nuclei of neurons (shown in red). The insulin-like pathway has several physiological functions, among them the regulation of longevity and thermotolerance, and could be involved in the process of dauer formation by regulating the levels of gamravali via DAF-16.
Paper: Sterol-Derived Hormone(s) Controls Entry into Diapause in Caenorhabditis elegans by Consecutive Activation of DAF-12 and DAF-16. Vitali Matyash, et al. PLoS Biol. 2004 Oct;2(10):e280. PMC517820, F8
Pathway figure: Sterol-Derived Hormone(s) Controls Entry into Diapause in Caenorhabditis elegans by Consecutive Activation of DAF-12 and DAF-16
